Organism: Arabidopsis thaliana
Source: AraCyc PMN 17

Reaction steps:
1. ATP + L-methionine + H2O => S-adenosyl-L-methionine + phosphate + pyrophosphate (EC 2.5.1.6)
   enzyme: methionine adenosyltransferase, encoded by AT3G17390, AT2G36880, AT4G01850

Genes (4): MTO3, MAT3, SAM-2, SAM1

Pathway name: S-adenosyl-L-methionine biosynthesis

Identifier: SAM-PWY
Pathway class: S-adenosyl-L-methionine Biosynthesis
Part of: L-methionine salvage cycle II (plants); L-methionine salvage cycle I (bacteria and plants)
Linked pathways: L-methionine -> L-methionine biosynthesis II
References: PMID 2535470

Summary:
Supporting evidence for this pathway in Arabidopsis thaliana col: This pathway is on the list of Common Viridiplantae Pathways (CVP) generated for the COMET project, which includes pathways that are thought to be present in all or most Viridiplantae species including algae. All UPP pathways are automatically imported into databases regardless of Pathologic predictions. Summary from MetaCyc: It has been said that no biological compound functions in as many different types of biological reactions as S-adenosyl-L-methionine (known as SAM or AdoMet). It is probably second only to ATP in the variety of reactions for which it serves as a cofactor. SAM is found in all living organisms, and fulfils three important roles: * In transmethylation, SAM is the principal biological methyl donor. * In transsulfuration, the sulfur atom of the SAM is converted via a series of enzymatic steps to cysteine, a precursor of taurine and glutathione, a major cellular anti-oxidant. * In polyamine biosynthesis, SAM is the donor of aminopropyl groups. The structure of SAM was first elucidated by Cantoni in 1951. The key to SAM's activity lies in the presence of the high energy sulfonium ion, which activates each of the attached carbons toward nucleophilic attack. In most cases, SAM reacts by transfer of the S-methyl group to a long list of possible acceptors in transmethylation reactions. SAM is synthesized in the cytosol of every cell from L-methionine and ATP, in a reaction catalyzed by EC 2.5.1.6. In animals, up to half of the daily intake of L-methionine is converted to SAM. In this unusual reaction, the adenosyl moiety of ATP is transferred to methionine, forming a sulfonium ion which is a high energy reagent that can easily transfer its methyl group to a large variety of acceptor substrates including nucleic acids, proteins, phospholipids, biologic amines, and a long list of small molecules.
